Glycerophospholipid Metabolism in an organism that the file does not name (part 1 of 2)
Subsystem of OptFlux repository model iCA1273, a genome-scale metabolic model of an organism that the file does not name. It holds 225 reactions and 20 genes.

1. aldose reductase acetol
   Acetol + H+ + Nicotinamide adenine dinucleotide reduced → R Propane 1 2 diol + NAD+  (cytosol)
   Genes: ECW_m4302

2. Glycerophosphodiester phosphodiesterase Glycerophosphocholine, EC 3.1.4.2, 3.1.4.46
   sn Glycero 3 phosphocholine + H2O → Choline + Glycerol 3 phosphate + H+  (cytosol)
   Genes: ECW_m3708

3. glycerol 3 phosphate acyltransferase C120, EC 2.3.1.15
   Dodecanoyl ACP n C12 0ACP + Glycerol 3 phosphate → 1 dodecanoyl sn glycerol 3 phosphate + acyl carrier protein  (cytosol)
   Genes: ECW_m4407

4. 1 tetradecanoyl sn glycerol 3 phosphate O acyltransferase n C120, EC 2.3.1.51
   1 dodecanoyl sn glycerol 3 phosphate + Dodecanoyl ACP n C12 0ACP → acyl carrier protein + 1 2 didodecanoyl sn glycerol 3 phosphate  (cytosol)
   Genes: ECW_m3288

5. CDP diacylglycerol synthetase n C120, EC 2.7.7.41
   CTP + H+ + 1 2 didodecanoyl sn glycerol 3 phosphate → CDP 1 2 didodecanoylglycerol + Diphosphate  (cytosol)
   Genes: ECW_m0171

6. CDP Diacylglycerol pyrophostatase n C120, EC 3.6.1.26
   CDP 1 2 didodecanoylglycerol + H2O → CMP + 2 H+ + 1 2 didodecanoyl sn glycerol 3 phosphate  (cytosol)
   Genes: ECW_m4270

7. Phosphatidate phosphatase n C120
   H2O + 1 2 didodecanoyl sn glycerol 3 phosphate → 1 2 Diacyl sn glycerol didodecanoyl n C12 0 + Phosphate  (cytosol)
   Genes: ECW_m1372

8. diacylglycerol kinase n C120
   1 2 Diacyl sn glycerol didodecanoyl n C12 0 + ATP → ADP + H+ + 1 2 didodecanoyl sn glycerol 3 phosphate  (cytosol)
   Genes: ECW_m4408

9. Phosphatidylglycerol synthase n C120, EC 2.7.8.5
   CDP 1 2 didodecanoylglycerol + Glycerol 3 phosphate → CMP + H+ + Phosphatidylglycerophosphate didodecanoyl n C12 0  (cytosol)
   Genes: ECW_m2086

10. phosphatidylglycerol phosphate phosphatase n C140, EC 3.1.3.27
   H2O + Phosphatidylglycerophosphate didodecanoyl n C12 0 → Phosphatidylglycerol didodecanoyl n C12 0 + Phosphate  (cytosol)
   Genes: ECW_m0487 or ECW_m1372

11. Lysophospholipase L2 acyltransferase 2 acyl glycerophosphoethanolamine n C120
   2 Acyl sn glycero 3 phosphoethanolamine n C12 0 + Phosphatidylglycerol didodecanoyl n C12 0 → acyl phosphatidylglycerol n C12 0 + sn Glycero 3 phosphoethanolamine  (cytosol)
   Genes: ECW_m4127

12. Glycerophosphodiester phosphodiesterase Glycerophosphoethanolamine, EC 3.1.4.2, 3.1.4.46
   sn Glycero 3 phosphoethanolamine + H2O → Ethanolamine + Glycerol 3 phosphate + H+  (cytosol)
   Genes: ECW_m3708

13. glycerol 3 phosphate acyltransferase C140, EC 2.3.1.15
   Glycerol 3 phosphate + Myristoyl ACP n C14 0ACP → 1 tetradecanoyl sn glycerol 3 phosphate + acyl carrier protein  (cytosol)
   Genes: ECW_m4407

14. 1 tetradecanoyl sn glycerol 3 phosphate O acyltransferase n C140, EC 2.3.1.51
   1 tetradecanoyl sn glycerol 3 phosphate + Myristoyl ACP n C14 0ACP → acyl carrier protein + 1 2 ditetradecanoyl sn glycerol 3 phosphate  (cytosol)
   Genes: ECW_m3288

15. CDP diacylglycerol synthetase n C140, EC 2.7.7.41
   CTP + H+ + 1 2 ditetradecanoyl sn glycerol 3 phosphate → CDP 1 2 ditetradecanoylglycerol + Diphosphate  (cytosol)
   Genes: ECW_m0171

16. CDP Diacylglycerol pyrophostatase n C140, EC 3.6.1.26
   CDP 1 2 ditetradecanoylglycerol + H2O → CMP + 2 H+ + 1 2 ditetradecanoyl sn glycerol 3 phosphate  (cytosol)
   Genes: ECW_m4270

17. Phosphatidate phosphatase n C140
   H2O + 1 2 ditetradecanoyl sn glycerol 3 phosphate → 1 2 Diacyl sn glycerol ditetradecanoyl n C14 0 + Phosphate  (cytosol)
   Genes: ECW_m1372

18. diacylglycerol kinase n C140
   1 2 Diacyl sn glycerol ditetradecanoyl n C14 0 + ATP → ADP + H+ + 1 2 ditetradecanoyl sn glycerol 3 phosphate  (cytosol)
   Genes: ECW_m4408

19. Phosphatidylglycerol synthase n C140
   CDP 1 2 ditetradecanoylglycerol + Glycerol 3 phosphate → CMP + H+ + Phosphatidylglycerophosphate ditetradecanoyl n C14 0  (cytosol)
   Genes: ECW_m2086

20. phosphatidylglycerol phosphate phosphatase n C140
   H2O + Phosphatidylglycerophosphate ditetradecanoyl n C14 0 → Phosphatidylglycerol ditetradecanoyl n C14 0 + Phosphate  (cytosol)
   Genes: ECW_m0487 or ECW_m1372

21. Lysophospholipase L2 acyltransferase 2 acyl glycerophosphoethanolamine n C140
   2 Acyl sn glycero 3 phosphoethanolamine n C14 0 + Phosphatidylglycerol ditetradecanoyl n C14 0 → acyl phosphatidylglycerol n C14 0 + sn Glycero 3 phosphoethanolamine  (cytosol)
   Genes: ECW_m4127

22. Lysophospholipase L2 acyltransferase 2 acyl glycerophosphoglycerol n C140
   2 Acyl sn glycero 3 phosphoglycerol n C14 0 + Phosphatidylglycerol ditetradecanoyl n C14 0 → acyl phosphatidylglycerol n C14 0 + Glycerophosphoglycerol  (cytosol)
   Genes: ECW_m4127

23. Glycerophosphodiester phosphodiesterase Glycerophosphoglycerol, EC 3.1.4.46
   Glycerophosphoglycerol + H2O → Glycerol 3 phosphate + Glycerol + H+  (cytosol)
   Genes: ECW_m3708

24. glycerol 3 phosphate acyltransferase C141, EC 2.3.1.15
   Glycerol 3 phosphate + cis tetradec 7 enoyl [acyl carrier protein] n C14 1 → 1 tetradec 7 enoyl sn glycerol 3 phosphate + acyl carrier protein  (cytosol)
   Genes: ECW_m4407

25. 1 tetradec 7 enoyl sn glycerol 3 phosphate O acyltransferase n C141, EC 2.3.1.51
   1 tetradec 7 enoyl sn glycerol 3 phosphate + cis tetradec 7 enoyl [acyl carrier protein] n C14 1 → acyl carrier protein + 1 2 ditetradec 7 enoyl sn glycerol 3 phosphate  (cytosol)
   Genes: ECW_m3288

26. CDP diacylglycerol synthetase n C141, EC 2.7.7.41
   CTP + H+ + 1 2 ditetradec 7 enoyl sn glycerol 3 phosphate → CDP 1 2 ditetradec 7 enoylglycerol + Diphosphate  (cytosol)
   Genes: ECW_m0171

27. CDP Diacylglycerol pyrophostatase n C141, EC 3.6.1.26
   CDP 1 2 ditetradec 7 enoylglycerol + H2O → CMP + 2 H+ + 1 2 ditetradec 7 enoyl sn glycerol 3 phosphate  (cytosol)
   Genes: ECW_m4270

28. Phosphatidate phosphatase n C141
   H2O + 1 2 ditetradec 7 enoyl sn glycerol 3 phosphate → 1 2 Diacyl sn glycerol ditetradec 7 enoyl n C14 1 + Phosphate  (cytosol)
   Genes: ECW_m1372

29. diacylglycerol kinase n C141
   1 2 Diacyl sn glycerol ditetradec 7 enoyl n C14 1 + ATP → ADP + H+ + 1 2 ditetradec 7 enoyl sn glycerol 3 phosphate  (cytosol)
   Genes: ECW_m4408

30. Phosphatidylglycerol synthase n C141
   CDP 1 2 ditetradec 7 enoylglycerol + Glycerol 3 phosphate → CMP + H+ + Phosphatidylglycerophosphate ditetradec 7 enoyl n C14 1  (cytosol)
   Genes: ECW_m2086

31. phosphatidylglycerol phosphate phosphatase n C141
   H2O + Phosphatidylglycerophosphate ditetradec 7 enoyl n C14 1 → Phosphatidylglycerol ditetradec 7 enoyl n C14 1 + Phosphate  (cytosol)
   Genes: ECW_m0487 or ECW_m1372

32. Lysophospholipase L2 acyltransferase 2 acyl glycerophosphoethanolamine n C141
   2 Acyl sn glycero 3 phosphoethanolamine n C14 1 + Phosphatidylglycerol ditetradec 7 enoyl n C14 1 → acyl phosphatidylglycerol n C14 1 + sn Glycero 3 phosphoethanolamine  (cytosol)
   Genes: ECW_m4127

33. Lysophospholipase L2 acyltransferase 2 acyl glycerophosphoglycerol n C141
   2 Acyl sn glycero 3 phosphoglycerol n C14 1 + Phosphatidylglycerol ditetradec 7 enoyl n C14 1 → acyl phosphatidylglycerol n C14 1 + Glycerophosphoglycerol  (cytosol)
   Genes: ECW_m4127

34. Phosphatidylserine syntase n C141
   CDP 1 2 ditetradec 7 enoylglycerol + L Serine → CMP + H+ + phosphatidylserine ditetradec 7 enoyl n C14 1  (cytosol)
   Genes: ECW_m2814

35. Phosphatidylserine decarboxylase n C141
   H+ + phosphatidylserine ditetradec 7 enoyl n C14 1 → CO2 + phosphatidylethanolamine ditetradec 7 enoyl n C14 1  (cytosol)
   Genes: ECW_m4522

36. glycerol 3 phosphate acyltransferase C160, EC 2.3.1.15
   Glycerol 3 phosphate + Palmitoyl ACP n C16 0ACP → 1 hexadecanoyl sn glycerol 3 phosphate + acyl carrier protein  (cytosol)
   Genes: ECW_m4407

37. 1 hexadecanoyl sn glycerol 3 phosphate O acyltransferase n C160, EC 2.3.1.51
   1 hexadecanoyl sn glycerol 3 phosphate + Palmitoyl ACP n C16 0ACP → acyl carrier protein + 1 2 dihexadecanoyl sn glycerol 3 phosphate  (cytosol)
   Genes: ECW_m3288

38. CDP diacylglycerol synthetase n C160, EC 2.7.7.41
   CTP + H+ + 1 2 dihexadecanoyl sn glycerol 3 phosphate → CDP 1 2 dihexadecanoylglycerol + Diphosphate  (cytosol)
   Genes: ECW_m0171

39. CDP Diacylglycerol pyrophostatase n C160, EC 3.6.1.26
   CDP 1 2 dihexadecanoylglycerol + H2O → CMP + 2 H+ + 1 2 dihexadecanoyl sn glycerol 3 phosphate  (cytosol)
   Genes: ECW_m4270

40. Phosphatidate phosphatase n C160, EC 3.1.3.4
   H2O + 1 2 dihexadecanoyl sn glycerol 3 phosphate → 1 2 Diacyl sn glycerol dihexadecanoyl n C16 0 + Phosphate  (cytosol)
   Genes: ECW_m1372

41. diacylglycerol kinase n C160, EC 2.7.1.107
   1 2 Diacyl sn glycerol dihexadecanoyl n C16 0 + ATP → ADP + H+ + 1 2 dihexadecanoyl sn glycerol 3 phosphate  (cytosol)
   Genes: ECW_m4408

42. Phosphatidylglycerol synthase n C160, EC 2.7.8.5
   CDP 1 2 dihexadecanoylglycerol + Glycerol 3 phosphate → CMP + H+ + Phosphatidylglycerophosphate dihexadecanoyl n C16 0  (cytosol)
   Genes: ECW_m2086

43. phosphatidylglycerol phosphate phosphatase n C160, EC 3.1.3.27
   H2O + Phosphatidylglycerophosphate dihexadecanoyl n C16 0 → Phosphatidylglycerol dihexadecanoyl n C16 0 + Phosphate  (cytosol)
   Genes: ECW_m0487 or ECW_m1372

44. Lysophospholipase L2 acyltransferase 2 acyl glycerophosphoethanolamine n C160
   2 Acyl sn glycero 3 phosphoethanolamine n C16 0 + Phosphatidylglycerol dihexadecanoyl n C16 0 → acyl phosphatidylglycerol n C16 0 + sn Glycero 3 phosphoethanolamine  (cytosol)
   Genes: ECW_m4127

45. Lysophospholipase L2 acyltransferase 2 acyl glycerophosphoglycerol n C160
   2 Acyl sn glycero 3 phosphoglycerol n C16 0 + Phosphatidylglycerol dihexadecanoyl n C16 0 → acyl phosphatidylglycerol n C16 0 + Glycerophosphoglycerol  (cytosol)
   Genes: ECW_m4127

46. Phosphatidylserine syntase n C160, EC 2.7.8.8
   CDP 1 2 dihexadecanoylglycerol + L Serine → CMP + H+ + phosphatidylserine dihexadecanoyl n C16 0  (cytosol)
   Genes: ECW_m2814

47. Phosphatidylserine decarboxylase n C160, EC 4.1.1.65
   H+ + phosphatidylserine dihexadecanoyl n C16 0 → CO2 + phosphatidylethanolamine dihexadecanoyl n C16 0  (cytosol)
   Genes: ECW_m4522

48. glycerol 3 phosphate acyltransferase C161, EC 2.3.1.15
   Glycerol 3 phosphate + cis hexadec 9 enoyl [acyl carrier protein] n C16 1 → 1 hexadec 9 enoyl sn glycerol 3 phosphate + acyl carrier protein  (cytosol)
   Genes: ECW_m4407

49. 1 hexadec 7 enoyl sn glycerol 3 phosphate O acyltransferase n C161, EC 2.3.1.51
   1 hexadec 9 enoyl sn glycerol 3 phosphate + cis hexadec 9 enoyl [acyl carrier protein] n C16 1 → acyl carrier protein + 1 2 dihexadec 9 enoyl sn glycerol 3 phosphate  (cytosol)
   Genes: ECW_m3288

50. CDP diacylglycerol synthetase n C161, EC 2.7.7.41
   CTP + H+ + 1 2 dihexadec 9 enoyl sn glycerol 3 phosphate → CDP 1 2 dihexadec 9 enoylglycerol + Diphosphate  (cytosol)
   Genes: ECW_m0171

51. CDP Diacylglycerol pyrophostatase n C161, EC 3.6.1.26
   CDP 1 2 dihexadec 9 enoylglycerol + H2O → CMP + 2 H+ + 1 2 dihexadec 9 enoyl sn glycerol 3 phosphate  (cytosol)
   Genes: ECW_m4270

52. Phosphatidate phosphatase n C161
   H2O + 1 2 dihexadec 9 enoyl sn glycerol 3 phosphate → 1 2 Diacyl sn glycerol dihexadec 9 enoyl n C16 1 + Phosphate  (cytosol)
   Genes: ECW_m1372

53. diacylglycerol kinase n C161
   1 2 Diacyl sn glycerol dihexadec 9 enoyl n C16 1 + ATP → ADP + H+ + 1 2 dihexadec 9 enoyl sn glycerol 3 phosphate  (cytosol)
   Genes: ECW_m4408

54. Phosphatidylglycerol synthase n C161, EC 2.7.8.5
   CDP 1 2 dihexadec 9 enoylglycerol + Glycerol 3 phosphate → CMP + H+ + Phosphatidylglycerophosphate dihexadec 9 enoyl n C16 1  (cytosol)
   Genes: ECW_m2086

55. phosphatidylglycerol phosphate phosphatase n C161, EC 3.1.3.27
   H2O + Phosphatidylglycerophosphate dihexadec 9 enoyl n C16 1 → Phosphatidylglycerol dihexadec 9 enoyl n C16 1 + Phosphate  (cytosol)
   Genes: ECW_m0487 or ECW_m1372

56. cyclopropane fatty acid synthase Phosphatidylglycerol n C160, EC 2.1.1.79
   2 S Adenosyl L methionine + Phosphatidylglycerol dihexadec 9 enoyl n C16 1 → 2 S Adenosyl L homocysteine + cyclopropane phosphatidylglycerol dihexadec 9 10 cyclo anoyl n C16 0 cyclo + 2 H+  (cytosol)
   Genes: ECW_m1828

57. Lysophospholipase L2 acyltransferase 2 acyl glycerophosphoethanolamine n C161
   2 Acyl sn glycero 3 phosphoethanolamine n C16 1 + Phosphatidylglycerol dihexadec 9 enoyl n C16 1 → acyl phosphatidylglycerol n C16 1 + sn Glycero 3 phosphoethanolamine  (cytosol)
   Genes: ECW_m4127

58. Lysophospholipase L2 acyltransferase 2 acyl glycerophosphoglycerol n C161
   2 Acyl sn glycero 3 phosphoglycerol n C16 1 + Phosphatidylglycerol dihexadec 9 enoyl n C16 1 → acyl phosphatidylglycerol n C16 1 + Glycerophosphoglycerol  (cytosol)
   Genes: ECW_m4127

59. Phosphatidylserine syntase n C161, EC 2.7.8.8
   CDP 1 2 dihexadec 9 enoylglycerol + L Serine → CMP + H+ + phosphatidylserine dihexadec 9 enoyl n C16 1  (cytosol)
   Genes: ECW_m2814

60. Phosphatidylserine decarboxylase n C161, EC 4.1.1.65
   H+ + phosphatidylserine dihexadec 9 enoyl n C16 1 → CO2 + phosphatidylethanolamine dihexadec 9enoyl n C16 1  (cytosol)
   Genes: ECW_m4522

61. cyclopropane fatty acid synthase Phosphatidylethanolamine n C160, EC 2.1.1.79
   2 S Adenosyl L methionine + phosphatidylethanolamine dihexadec 9enoyl n C16 1 → 2 S Adenosyl L homocysteine + cyclopropane phosphatidylethanolamine dihexadec 9 10 cyclo anoyl n C16 0 cyclo + 2 H+  (cytosol)
   Genes: ECW_m1828

62. glycerol 3 phosphate acyltransferase C180, EC 2.3.1.15
   Glycerol 3 phosphate + Octadecanoyl ACP n C18 0ACP → 1 octadecanoyl sn glycerol 3 phosphate + acyl carrier protein  (cytosol)
   Genes: ECW_m4407

63. 1 octadecanoyl sn glycerol 3 phosphate O acyltransferase n C180, EC 2.3.1.51
   1 octadecanoyl sn glycerol 3 phosphate + Octadecanoyl ACP n C18 0ACP → acyl carrier protein + 1 2 dioctadecanoyl sn glycerol 3 phosphate  (cytosol)
   Genes: ECW_m3288

64. CDP diacylglycerol synthetase n C180, EC 2.7.7.41
   CTP + H+ + 1 2 dioctadecanoyl sn glycerol 3 phosphate → CDP 1 2 dioctadecanoylglycerol + Diphosphate  (cytosol)
   Genes: ECW_m0171

65. CDP Diacylglycerol pyrophostatase n C180, EC 3.6.1.26
   CDP 1 2 dioctadecanoylglycerol + H2O → CMP + 2 H+ + 1 2 dioctadecanoyl sn glycerol 3 phosphate  (cytosol)
   Genes: ECW_m4270

66. Phosphatidate phosphatase n C180
   H2O + 1 2 dioctadecanoyl sn glycerol 3 phosphate → 1 2 Diacyl sn glycerol dioctadecanoyl n C18 0 + Phosphate  (cytosol)
   Genes: ECW_m1372

67. diacylglycerol kinase n C180
   1 2 Diacyl sn glycerol dioctadecanoyl n C18 0 + ATP → ADP + H+ + 1 2 dioctadecanoyl sn glycerol 3 phosphate  (cytosol)
   Genes: ECW_m4408

68. Phosphatidylglycerol synthase n C180, EC 2.7.8.5
   CDP 1 2 dioctadecanoylglycerol + Glycerol 3 phosphate → CMP + H+ + Phosphatidylglycerophosphate dioctadecanoyl n C18 0  (cytosol)
   Genes: ECW_m2086

69. phosphatidylglycerol phosphate phosphatase n C180, EC 3.1.3.27
   H2O + Phosphatidylglycerophosphate dioctadecanoyl n C18 0 → Phosphatidylglycerol dioctadecanoyl n C18 0 + Phosphate  (cytosol)
   Genes: ECW_m0487 or ECW_m1372

70. Lysophospholipase L2 acyltransferase 2 acyl glycerophosphoethanolamine n C180
   2 Acyl sn glycero 3 phosphoethanolamine n C18 0 + Phosphatidylglycerol dioctadecanoyl n C18 0 → acyl phosphatidylglycerol n C18 0 + sn Glycero 3 phosphoethanolamine  (cytosol)
   Genes: ECW_m4127

71. Lysophospholipase L2 acyltransferase 2 acyl glycerophosphoglycerol n C180
   2 Acyl sn glycero 3 phosphoglycerol n C18 0 + Phosphatidylglycerol dioctadecanoyl n C18 0 → acyl phosphatidylglycerol n C18 0 + Glycerophosphoglycerol  (cytosol)
   Genes: ECW_m4127

72. Phosphatidylserine syntase n C180, EC 2.7.8.8
   CDP 1 2 dioctadecanoylglycerol + L Serine → CMP + H+ + phosphatidylserine dioctadecanoyl n C18 0  (cytosol)
   Genes: ECW_m2814

73. Phosphatidylserine decarboxylase n C180, EC 4.1.1.65
   H+ + phosphatidylserine dioctadecanoyl n C18 0 → CO2 + phosphatidylethanolamine dioctadecanoyl n C18 0  (cytosol)
   Genes: ECW_m4522

74. glycerol 3 phosphate acyltransferase C181, EC 2.3.1.15
   Glycerol 3 phosphate + cis octadec 11 enoyl [acyl carrier protein] n C18 1 → 1 octadec 11 enoyl sn glycerol 3 phosphate + acyl carrier protein  (cytosol)
   Genes: ECW_m4407

75. 1 octadec 7 enoyl sn glycerol 3 phosphate O acyltransferase n C181, EC 2.3.1.51
   1 octadec 11 enoyl sn glycerol 3 phosphate + cis octadec 11 enoyl [acyl carrier protein] n C18 1 → acyl carrier protein + 1 2 dioctadec 11 enoyl sn glycerol 3 phosphate  (cytosol)
   Genes: ECW_m3288

76. CDP diacylglycerol synthetase n C181, EC 2.7.7.41
   CTP + H+ + 1 2 dioctadec 11 enoyl sn glycerol 3 phosphate → CDP 1 2 dioctadec 11 enoylglycerol + Diphosphate  (cytosol)
   Genes: ECW_m0171

77. CDP Diacylglycerol pyrophostatase n C181, EC 3.6.1.26
   CDP 1 2 dioctadec 11 enoylglycerol + H2O → CMP + 2 H+ + 1 2 dioctadec 11 enoyl sn glycerol 3 phosphate  (cytosol)
   Genes: ECW_m4270

78. Phosphatidate phosphatase n C181
   H2O + 1 2 dioctadec 11 enoyl sn glycerol 3 phosphate → 1 2 Diacyl sn glycerol dioctadec 11 enoyl n C18 1 + Phosphate  (cytosol)
   Genes: ECW_m1372

79. diacylglycerol kinase n C181
   1 2 Diacyl sn glycerol dioctadec 11 enoyl n C18 1 + ATP → ADP + H+ + 1 2 dioctadec 11 enoyl sn glycerol 3 phosphate  (cytosol)
   Genes: ECW_m4408

80. Phosphatidylglycerol synthase n C181, EC 2.7.8.5
   CDP 1 2 dioctadec 11 enoylglycerol + Glycerol 3 phosphate → CMP + H+ + Phosphatidylglycerophosphate dioctadec 11 enoyl n C18 1  (cytosol)
   Genes: ECW_m2086

81. phosphatidylglycerol phosphate phosphatase n C181, EC 3.1.3.27
   H2O + Phosphatidylglycerophosphate dioctadec 11 enoyl n C18 1 → Phosphatidylglycerol dioctadec 11 enoyl n C18 1 + Phosphate  (cytosol)
   Genes: ECW_m1372 or ECW_m0487

82. cyclopropane fatty acid synthase Phosphatidylglycerol n C180, EC 2.1.1.79
   2 S Adenosyl L methionine + Phosphatidylglycerol dioctadec 11 enoyl n C18 1 → 2 S Adenosyl L homocysteine + cyclopropane phosphatidylglycerol dioctadec 11 12 cyclo anoyl n C18 0 cyclo + 2 H+  (cytosol)
   Genes: ECW_m1828

83. Lysophospholipase L2 acyltransferase 2 acyl glycerophosphoethanolamine n C181
   2 Acyl sn glycero 3 phosphoethanolamine n C18 1 + Phosphatidylglycerol dioctadec 11 enoyl n C18 1 → acyl phosphatidylglycerol n C18 1 + sn Glycero 3 phosphoethanolamine  (cytosol)
   Genes: ECW_m4127

84. Lysophospholipase L2 acyltransferase 2 acyl glycerophosphoglycerol n C181
   2 Acyl sn glycero 3 phosphoglycerol n C18 1 + Phosphatidylglycerol dioctadec 11 enoyl n C18 1 → acyl phosphatidylglycerol n C18 1 + Glycerophosphoglycerol  (cytosol)
   Genes: ECW_m4127

85. Phosphatidylserine syntase n C181, EC 2.7.8.8
   CDP 1 2 dioctadec 11 enoylglycerol + L Serine → CMP + H+ + phosphatidylserine dioctadec 11 enoyl n C18 1  (cytosol)
   Genes: ECW_m2814

86. Phosphatidylserine decarboxylase n C181, EC 4.1.1.65
   H+ + phosphatidylserine dioctadec 11 enoyl n C18 1 → CO2 + phosphatidylethanolamine dioctadec 11 enoyl n C18 1  (cytosol)
   Genes: ECW_m4522

87. cyclopropane fatty acid synthase Phosphatidylethanolamine n C180, EC 2.1.1.79
   2 S Adenosyl L methionine + phosphatidylethanolamine dioctadec 11 enoyl n C18 1 → 2 S Adenosyl L homocysteine + cyclopropane phosphatidylethanolamine dioctadec 11 12 cyclo anoyl n C18 0 cyclo + 2 H+  (cytosol)
   Genes: ECW_m1828

88. Phosphatidylserine syntase n C140
   CDP 1 2 ditetradecanoylglycerol + L Serine → CMP + H+ + phosphatidylserine ditetradecanoyl n C14 0  (cytosol)
   Genes: ECW_m2814

89. Phosphatidylserine decarboxylase n C140
   H+ + phosphatidylserine ditetradecanoyl n C14 0 → CO2 + phosphatidylethanolamine ditetradecanoyl n C14 0  (cytosol)
   Genes: ECW_m4522

90. Lysophospholipase L2 acyltransferase 2 acyl glycerophosphoglycerol n C120
   2 Acyl sn glycero 3 phosphoglycerol n C12 0 + Phosphatidylglycerol didodecanoyl n C12 0 → acyl phosphatidylglycerol n C12 0 + Glycerophosphoglycerol  (cytosol)
   Genes: ECW_m4127

91. Phosphatidylserine syntase n C120, EC 2.7.8.8
   CDP 1 2 didodecanoylglycerol + L Serine → CMP + H+ + phosphatidylserine didodecanoyl n C12 0  (cytosol)
   Genes: ECW_m2814

92. Phosphatidylserine decarboxylase n C120, EC 4.1.1.65
   H+ + phosphatidylserine didodecanoyl n C12 0 → CO2 + phosphatidylethanolamine didodecanoyl n C12 0  (cytosol)
   Genes: ECW_m4522

93. Glycerophosphodiester phosphodiesterase Glycerophosphocholine, EC 3.1.4.2, 3.1.4.46
   sn Glycero 3 phosphocholine + H2O → Choline + Glycerol 3 phosphate + H+  (periplasm)
   Genes: ECW_m2433

94. Glycerophosphodiester phosphodiesterase Glycerophosphoserine, EC 3.1.4.46
   Glycerophosphoserine + H2O → Glycerol 3 phosphate + H+ + L Serine  (cytosol)
   Genes: ECW_m3708

95. Glycerophosphodiester phosphodiesterase Glycerophosphoserine, EC 3.1.4.46
   Glycerophosphoserine + H2O → Glycerol 3 phosphate + H+ + L Serine  (periplasm)
   Genes: ECW_m2433

96. Glycerophosphodiester phosphodiesterase Glycerophosphoinositol, EC 3.1.4.44
   sn Glycero 3 phospho 1 inositol + H2O → Glycerol 3 phosphate + H+ + myo Inositol  (cytosol)
   Genes: ECW_m3708

97. Glycerophosphodiester phosphodiesterase Glycerophosphoinositol, EC 3.1.4.44
   sn Glycero 3 phospho 1 inositol + H2O → Glycerol 3 phosphate + H+ + myo Inositol  (periplasm)
   Genes: ECW_m2433

98. Lysophospholipase L2 2 acylglycerophosphotidate n C120, EC 3.1.1.5
   2 dodecanoyl sn glycerol 3 phosphate + H2O → Dodecanoate n C12 0 + Glycerol 3 phosphate + 2 H+  (cytosol)
   Genes: ECW_m4127

99. 2 acyl glycerophospho ethanolamine acyltransferase n C120
   2 Acyl sn glycero 3 phosphoethanolamine n C12 0 + ATP + Dodecanoate n C12 0 → AMP + phosphatidylethanolamine didodecanoyl n C12 0 + Diphosphate  (cytosol)
   Genes: ECW_m3079

100. 2 acyl glycerophospho glycerol acyltransferase n C120
   2 Acyl sn glycero 3 phosphoglycerol n C12 0 + ATP + Dodecanoate n C12 0 → AMP + Phosphatidylglycerol didodecanoyl n C12 0 + Diphosphate  (cytosol)
   Genes: ECW_m3079

101. Lysophospholipase L2 2 acylglycerophosphotidate n C140, EC 3.1.1.5
   2 tetradecanoyl sn glycerol 3 phosphate + H2O → Glycerol 3 phosphate + 2 H+ + tetradecanoate n C14 0  (cytosol)
   Genes: ECW_m4127

102. 2 acyl glycerophospho ethanolamine acyltransferase n C140
   2 Acyl sn glycero 3 phosphoethanolamine n C14 0 + ATP + tetradecanoate n C14 0 → AMP + phosphatidylethanolamine ditetradecanoyl n C14 0 + Diphosphate  (cytosol)
   Genes: ECW_m3079

103. 2 acyl glycerophospho glycerol acyltransferase n C140
   2 Acyl sn glycero 3 phosphoglycerol n C14 0 + ATP + tetradecanoate n C14 0 → AMP + Phosphatidylglycerol ditetradecanoyl n C14 0 + Diphosphate  (cytosol)
   Genes: ECW_m3079

104. Lysophospholipase L2 2 acylglycerophosphotidate n C141, EC 3.1.1.5
   2 tetradec 7 enoyl sn glycerol 3 phosphate + H2O → Glycerol 3 phosphate + 2 H+ + tetradecenoate n C14 1  (cytosol)
   Genes: ECW_m4127

105. 2 acyl glycerophospho ethanolamine acyltransferase n C141
   2 Acyl sn glycero 3 phosphoethanolamine n C14 1 + ATP + tetradecenoate n C14 1 → AMP + phosphatidylethanolamine ditetradec 7 enoyl n C14 1 + Diphosphate  (cytosol)
   Genes: ECW_m3079

106. 2 acyl glycerophospho glycerol acyltransferase n C141
   2 Acyl sn glycero 3 phosphoglycerol n C14 1 + ATP + tetradecenoate n C14 1 → AMP + Phosphatidylglycerol ditetradec 7 enoyl n C14 1 + Diphosphate  (cytosol)
   Genes: ECW_m3079

107. Lysophospholipase L2 2 acylglycerophosphotidate n C160, EC 3.1.1.5
   2 hexadecanoyl sn glycerol 3 phosphate + H2O → Glycerol 3 phosphate + 2 H+ + Hexadecanoate n C16 0  (cytosol)
   Genes: ECW_m4127

108. 2 acyl glycerophospho ethanolamine acyltransferase n C160, EC 2.3.1.40
   2 Acyl sn glycero 3 phosphoethanolamine n C16 0 + ATP + Hexadecanoate n C16 0 → AMP + phosphatidylethanolamine dihexadecanoyl n C16 0 + Diphosphate  (cytosol)
   Genes: ECW_m3079

109. 2 acyl glycerophospho glycerol acyltransferase n C160
   2 Acyl sn glycero 3 phosphoglycerol n C16 0 + ATP + Hexadecanoate n C16 0 → AMP + Phosphatidylglycerol dihexadecanoyl n C16 0 + Diphosphate  (cytosol)
   Genes: ECW_m3079

110. Lysophospholipase L2 2 acylglycerophosphotidate n C161
   2 hexadec 9 enoyl sn glycerol 3 phosphate + H2O → Glycerol 3 phosphate + 2 H+ + Hexadecenoate n C16 1  (cytosol)
   Genes: ECW_m4127

111. 2 acyl glycerophospho ethanolamine acyltransferase n C161
   2 Acyl sn glycero 3 phosphoethanolamine n C16 1 + ATP + Hexadecenoate n C16 1 → AMP + phosphatidylethanolamine dihexadec 9enoyl n C16 1 + Diphosphate  (cytosol)
   Genes: ECW_m3079

112. 2 acyl glycerophospho glycerol acyltransferase n C161
   2 Acyl sn glycero 3 phosphoglycerol n C16 1 + ATP + Hexadecenoate n C16 1 → AMP + Phosphatidylglycerol dihexadec 9 enoyl n C16 1 + Diphosphate  (cytosol)
   Genes: ECW_m3079

113. Lysophospholipase L2 2 acylglycerophosphotidate n C180, EC 3.1.1.5
   2 octadecanoyl sn glycerol 3 phosphate + H2O → Glycerol 3 phosphate + 2 H+ + octadecanoate n C18 0  (cytosol)
   Genes: ECW_m4127